MNXR168470: RXNQT-4384.m

Reaction: (9Z)-hexadecenoyl-CoA (MNXM1364251) + sn-glycerol 3-phosphate (MNXM66) = 1-(9Z-hexadecenoyl)-sn-glycero-3-phosphate (MNXM66496) + CoA (MNXM727276)
Mass and charge balanced.
EC numbers: 2.3.1.15 (glycerol-3-phosphate 1-O-acyltransferase)

The same reaction in each source database:
- Rhea 44188: (9Z)-hexadecenoyl-CoA + sn-glycerol 3-phosphate = 1-(9Z-hexadecenoyl)-sn-glycero-3-phosphate + CoA
- ModelSEED rxn28967 (RXNQT-4384.m): 2 H+ + Glycerol-3-phosphate + 16:1-delta9-CoA = CoA + 1-(9Z-hexadecenoyl)-glycero-3-phosphate
- ModelSEED rxn28968 (RXNQT-4384.r): 2 H+ + Glycerol-3-phosphate + 16:1-delta9-CoA = CoA + 1-(9Z-hexadecenoyl)-glycero-3-phosphate
- ModelSEED rxn37857 (RXNQT-4384.v): 2 H+ + Glycerol-3-phosphate + 16:1-delta9-CoA = CoA + 1-(9Z-hexadecenoyl)-glycero-3-phosphate
